Curated chemical-gene interactions, Comparative Toxicogenomics Database
Organism: Homo sapiens

The compound results in increased expression of protein:
- CDKN1A (PMID 24444656)

The compound results in increased activity of protein:
- GLB1 (PMID 24444656)

Interactions in context:
- (5-(2,4-bis((3S)-3-methylmorpholin-4-yl)pyrido(2,3-d)pyrimidin-7-yl)-2-methoxyphenyl)methanol inhibits the reaction [the compound results in increased expression of and affects the localization of BIRC5 protein] (PMID 24444656)
- the compound results in increased expression of and affects the localization of BIRC5 protein (PMID 24444656)
- [the compound results in increased expression of BIRC5 protein] which affects the susceptibility to sepantronium (PMID 24444656)
- Sirolimus inhibits the reaction [the compound results in increased expression of and affects the localization of BIRC5 protein] (PMID 24444656)
- (5-(2,4-bis((3S)-3-methylmorpholin-4-yl)pyrido(2,3-d)pyrimidin-7-yl)-2-methoxyphenyl)methanol inhibits the reaction [the compound results in increased activity of GLB1 protein] (PMID 24444656)
- (5-(2,4-bis((3S)-3-methylmorpholin-4-yl)pyrido(2,3-d)pyrimidin-7-yl)-2-methoxyphenyl)methanol affects the reaction [the compound affects the phosphorylation of and affects the expression of RB1 protein] (PMID 24444656)
- the compound affects the phosphorylation of and affects the expression of RB1 protein (PMID 24444656)

Effects on cell and tissue processes:
- (5-(2,4-bis((3S)-3-methylmorpholin-4-yl)pyrido(2,3-d)pyrimidin-7-yl)-2-methoxyphenyl)methanol inhibits the reaction [the compound inhibits the reaction [Cisplatin results in increased cell death]], in Breast, Cell Line, Tumor (PMID 24444656)
- (5-(2,4-bis((3S)-3-methylmorpholin-4-yl)pyrido(2,3-d)pyrimidin-7-yl)-2-methoxyphenyl)methanol inhibits the reaction [the compound inhibits the reaction [Doxorubicin results in increased cell death]], in Breast, Cell Line, Tumor (PMID 24444656)
- (5-(2,4-bis((3S)-3-methylmorpholin-4-yl)pyrido(2,3-d)pyrimidin-7-yl)-2-methoxyphenyl)methanol inhibits the reaction [the compound inhibits the reaction [Paclitaxel results in increased cell death]], in Breast, Cell Line, Tumor (PMID 24444656)
- the compound inhibits the reaction [Cisplatin results in increased cell death], in Breast, Cell Line, Tumor (PMID 24444656)
- the compound inhibits the reaction [Doxorubicin results in increased cell death], in Breast, Cell Line, Tumor (PMID 24444656)
- the compound inhibits the reaction [Paclitaxel results in increased cell death], in Breast, Cell Line, Tumor (PMID 24444656)
- (5-(2,4-bis((3S)-3-methylmorpholin-4-yl)pyrido(2,3-d)pyrimidin-7-yl)-2-methoxyphenyl)methanol inhibits the reaction [the compound results in increased cellular senescence], in Breast, Cell Line, Tumor (PMID 24444656)
- the compound results in increased cellular senescence, in Breast, Cell Line, Tumor (PMID 24444656)

Compound: N-(4-(2-amino-3-chloropyridin-4-yloxy)-3-fluorophenyl)-4-ethoxy-1-(4-fluorophenyl)-2-oxo-1,2-dihydropyridine-3-carboxamide (MeSH C550356)
